A lipid-related gene of Caenorhabditis elegans (LIPID MAPS Proteome Database).

EC Number: 2.4.99.18
Catalytic Activity: Dolichyl diphosphooligosaccharide + [protein]- L-asparagine = dolichyl diphosphate + a glycoprotein with the oligosaccharide chain attached by N-beta-D-glycosyl linkage to a protein L-asparagine.
Function: Essential subunit of the N-oligosaccharyl transferase (OST) complex which catalyzes the transfer of a high mannose oligosaccharide from a lipid-linked oligosaccharide donor to an asparagine residue within an Asn-X-Ser/Thr consensus motif in nascent polypeptide chains (By similarity). Possesses cell death- inhibiting activity. Suppresses some programmed cell death in C.elegans. {ECO:0000250}.
Pathway: Protein modification; protein glycosylation.
Similarity: Belongs to the DAD/OST2 family. {ECO:0000305}.
Subcellular Location: Endoplasmic reticulum membrane {ECO:0000250}; Multi-pass membrane protein {ECO:0000250}.
Subunit: Component of the oligosaccharyltransferase (OST) complex. {ECO:0000250}.
KEGG pathways: Metabolic pathways; N-Glycan biosynthesis; Protein processing in endoplasmic reticulum
GO function: dolichyl-diphosphooligosaccharide-protein glycotransferase activity (IEA)
GO process: apoptotic process (IEA); negative regulation of apoptotic process (IDA); protein glycosylation (IEA)
GO component: integral component of membrane (IEA); oligosaccharyltransferase complex (IEA)
Domains: DAD/Ost2

This is dad-1, Protein DAD-1 (Caenorhabditis elegans).